Relations of Homo sapiens PRRT1B in Comparative Toxicogenomics Database, through Pathway Commons

PRRT1B is affected by N(alpha)-methyl-L-tryptophan [PMID 31054353].